Reaction: H2O + 4-Chloro-2-Nitrophenyl 6-phospho-beta-D-glucoside <-> beta-D-Glucose 6-phosphate + 4-Chloro-2-nitrophenol (SABIO-RK)

Bacillus subtilis: maltose-6'-phosphate glucosidase (EC 3.2.1.122), glvA (P54716). Source: Mechanism of GlvA from Bacillus subtilis: a detailed kinetic analysis of a 6-phospho-alpha-glucosidase from glycoside hydrolase family 4 (PMID 17676871).
  - H2O + 4-Chloro-2-Nitrophenyl 6-phospho-beta-D-glucoside => 4-Chloro-2-nitrophenol + beta-D-Glucose 6-phosphate; cofactor Mn2+, NAD+; rate law Michaelis-Menten; pH 8.4, 37 °C; kcat 0.52 s^-1, concentration(Mn2+) 0.001 M, concentration(NAD+) 0.0001 M, Km(4-Chloro-2-Nitrophenyl 6-phospho-beta-D-glucoside) 7.5e-05 M, kcat/Km(4-Chloro-2-Nitrophenyl 6-phospho-beta-D-glucoside) 6800 M^-1 s^-1, concentration(unknown compound) 6.5e-08 M
  - H2O + 4-Chloro-2-Nitrophenyl 6-phospho-beta-D-glucoside => beta-D-Glucose 6-phosphate + 4-Chloro-2-nitrophenol; cofactor NAD+, Mn2+; rate law Michaelis-Menten; pH 7.5, 37 °C; kcat 0.18 s^-1, concentration(NAD+) 0.0001 M, Km(4-Chloro-2-Nitrophenyl 6-phospho-beta-D-glucoside) 6.7e-05 M, kcat/Km(4-Chloro-2-Nitrophenyl 6-phospho-beta-D-glucoside) 2700 M^-1 s^-1, concentration(unknown compound) 6.5e-08 M, concentration(Mn2+) 0.001 M